Taf15 (MGI:MGI:1917689)
Organism: Mus musculus
Type: Gene Ontology causal activity model

Annotated activities:
- Taf15 has RNA binding [sequence orthology: PMID 27378374]
- Taf15 has mRNA 3'-UTR binding [direct assay: PMID 27378374]
- Taf15 acts causally upstream of or within gene expression [mutant phenotype: PMID 27378374]
- Taf15 acts causally upstream of or within RNA splicing (input Gpcpd1) [mutant phenotype: PMID 27378374]
- Taf15 acts causally upstream of or within mRNA stabilization (occurs in neural stem cell) [sequence orthology: PMID 27378374]
- Taf15 acts causally upstream of or within RNA splicing (input Kcnma1) [mutant phenotype: PMID 27378374]